Reaction: Pyruvate + GTP <-> Phosphoenolpyruvate + GDP (SABIO-RK)

Chlamydia trachomatis: pyruvate kinase (EC 2.7.1.40), pyk (B0B7Q0). Source: Pyruvate kinase from Chlamydia trachomatis is activated by fructose-2,6-bisphosphate (PMID 11994161).
  - GDP + Phosphoenolpyruvate => GTP + Pyruvate; rate law Michaelis-Menten; recombinant; pH 7.3, 25 °C; concentration(Phosphoenolpyruvate) 0.01 M, Km(GDP) 0.0029 ± 0.0001 M, Vmax 0.000245 ± 5e-06 mol s^-1 g^-1
Corynebacterium glutamicum: pyruvate kinase (EC 2.7.1.40), pyk (Q46078). Source: Structural and functional analysis of pyruvate kinase from Corynebacterium glutamicum (PMID 8074528).
  - Phosphoenolpyruvate + GDP => GTP + Pyruvate; rate law Michaelis-Menten; pH 7.7, 22 °C; Km(GDP) 0.00025 M, concentration(Phosphoenolpyruvate) 0.005 M
Escherichia coli: pyruvate kinase (EC 2.7.1.40), pykF (P0AD61). Source: The control of pyruvate kinases of Escherichia coli. I. Physicochemical and regulatory properties of the enzyme activated by fructose 1,6-diphosphate (PMID 4588693).
  - Phosphoenolpyruvate + GDP => GTP + Pyruvate; cofactor Mg2+; concentration(Phosphoenolpyruvate) 0 to 0.0002 M, S_half(Phosphoenolpyruvate) 0.0027 M, concentration(Mg2+) 0.01 M
  - Phosphoenolpyruvate + GDP => GTP + Pyruvate; activated by Fructose 1,6-bisphosphate; cofactor Mg2+; rate law Michaelis-Menten; pH 7; concentration(Fructose 1,6-bisphosphate) 0.001 M, concentration(Mg2+) 0.01 M, concentration(GDP) 2.5e-05 ± 1e-05 M, Vmax 0.001833 mol s^-1 g^-1, concentration(Phosphoenolpyruvate) 0.001 M, Km(GDP) 5e-05 M
  - GDP + Phosphoenolpyruvate => Pyruvate + GTP; activated by Fructose 1,6-bisphosphate; cofactor Mg2+; rate law Substrate inhibition; pH 7; concentration(Mg2+) 0.01 M, concentration(Phosphoenolpyruvate) 0.001 M, concentration(GDP) 0.0005 to 0.0055 M, concentration(Fructose 1,6-bisphosphate) 0.001 M, Ki(GDP) 0.0046 M
  - GDP + Phosphoenolpyruvate => GTP + Pyruvate; activated by Fructose 1,6-bisphosphate; cofactor Mg2+; rate law Product inhibition; pH 7; concentration(Fructose 1,6-bisphosphate) 0.0005 M, Ki(GTP) 0.0018 M, concentration(GDP) 0.001 M, concentration(Phosphoenolpyruvate) 0.0002 M, concentration(Mg2+) 0.01 M
Lactococcus lactis subsp. lactis: pyruvate kinase (EC 2.7.1.40), pyk (Q07637). Source: Pyruvate kinase from Streptococcus lactis (PMID 6818419).
  - Phosphoenolpyruvate + GDP => Pyruvate + GTP; activated by Fructose 1,6-bisphosphate; cofactor Mg2+; pH 7.5, 25 °C; concentration(Mg2+) 0.008 M, concentration(Fructose 1,6-bisphosphate) 0.001 M, Km(GDP) 0.0001 M, concentration(Phosphoenolpyruvate) 0.001 M
Lactococcus lactis subsp. lactis: pyruvate kinase (EC 2.7.1.40), pyk (Q07637). Source: Purification and properties of pyruvate kinase from Streptococcus lactis (PMID 820379).
  - Phosphoenolpyruvate + GDP => GTP + Pyruvate; activated by Fructose 1,6-bisphosphate; cofactor K+, Mg2+; pH 7.5, 25 °C; Km(GDP) 0.0001 M, concentration(GDP) 0 to 0.001 M, concentration(Mg2+) 0.00333 M, concentration(Fructose 1,6-bisphosphate) 0.001 M, concentration(Phosphoenolpyruvate) 0.001 M, concentration(unknown compound) 0.00083 mg/ml, concentration(K+) 0.0133 M
Oryctolagus cuniculus: pyruvate kinase (EC 2.7.1.40), PKM (P11974). Source: Nucleotide specificity of pyruvate kinase and phosphoenolpyruvate carboxykinase (PMID 1009117).
  - GDP + Phosphoenolpyruvate => GTP + Pyruvate; tissue muscle; rate law Michaelis-Menten; pH 7.4, 25 °C; concentration(Phosphoenolpyruvate) 0.0005 M, Km(GDP) 0.00118 M, Vmax 0.003727 mol s^-1 g^-1
Spinacia oleracea: pyruvate kinase (EC 2.7.1.40).
  - Phosphoenolpyruvate + GDP => Pyruvate + GTP; pH 7.1, 25 °C; concentration(K+) 0.05 M, Km(GDP) 0.0011 ± 0.0001 M, concentration(Mg2+) 0.015 M
  - Phosphoenolpyruvate + GDP => GTP + Pyruvate; pH 7.1, 25 °C; Km(GDP) 0.0011 ± 0.0002 M, concentration(K+) 0.05 M, concentration(Mg2+) 0.015 M
Streptococcus mutans: pyruvate kinase (EC 2.7.1.40). Source: Purification and properties of pyruvate kinase from Streptococcus mutans (PMID 7054143).
  - Phosphoenolpyruvate + GDP => GTP + Pyruvate; activated by Glucose 6-phosphate; rate law Hill Cooperativity; pH 7.5; S_half(GDP) 0.00016 M, concentration(Glucose 6-phosphate) 5e-05 M, concentration(Phosphoenolpyruvate) 0.001 M, Hill coefficient(GDP) 1.8, Vmax 0.001217 katal g^-1, concentration(unknown compound) 0.00012 mg/ml, concentration(GDP) 0.0015 M
  - Phosphoenolpyruvate + GDP => Pyruvate + GTP; activated by Glucose 6-phosphate; rate law Hill Cooperativity; pH 7.5; S_half(GDP) 9e-05 M, concentration(GDP) 0.0015 M, Hill coefficient(GDP) 1.4, concentration(Glucose 6-phosphate) 0.0001 M, Vmax 0.001633 katal g^-1, concentration(Phosphoenolpyruvate) 0.001 M, concentration(unknown compound) 0.00012 mg/ml
  - Phosphoenolpyruvate + GDP => GTP + Pyruvate; activated by Glucose 6-phosphate; rate law Hill Cooperativity; pH 7.5; Hill coefficient(GDP) 0.9, concentration(Phosphoenolpyruvate) 0.001 M, concentration(GDP) 0.0015 M, concentration(Glucose 6-phosphate) 0.0005 M, Vmax 0.002483 katal g^-1, concentration(unknown compound) 0.00012 mg/ml, S_half(GDP) 2.6e-05 M
  - Phosphoenolpyruvate + GDP => Pyruvate + GTP; activated by Glucose 6-phosphate; S_half(Glucose 6-phosphate) 1.1e-05 M, concentration(GDP) 0.001 M
Streptococcus sanguis: pyruvate kinase (EC 2.7.1.40).
  - Phosphoenolpyruvate + GDP => Pyruvate + GTP; rate law Hill Cooperativity; recombinant; pH 7.1; S_half(GDP) 4e-05 M, Vmax 0.003333 mol s^-1 g^-1, Hill coefficient(GDP) 1, concentration(Phosphoenolpyruvate) 0.002 M, concentration(unknown compound) 0.00013 mg/ml, concentration(Fructose 1,6-bisphosphate) 0.0005 M
Streptococcus sanguis: pyruvate kinase (EC 2.7.1.40). Source: Purification and properties of pyruvate kinase from Streptococcus sanguis and activator specificity of pyruvate kinase from oral streptococci (PMID 6840832).
  - Phosphoenolpyruvate + GDP => Pyruvate + GTP; rate law Hill Cooperativity; recombinant; pH 7.1; concentration(unknown compound) 0.00013 mg/ml, S_half(GDP) 7e-05 M, concentration(Phosphoenolpyruvate) 0.002 M, Hill coefficient(GDP) 1.9, Vmax 0.002083 mol s^-1 g^-1
Synechococcus elongatus: pyruvate kinase (EC 2.7.1.40). Source: Structural and regulatory properties of pyruvate kinase from the Cyanobacterium synechococcus PCC 6301 (PMID 11294847).
  - Pyruvate + GTP => GDP + Phosphoenolpyruvate; rate law Hill Cooperativity; pH 7, 24 °C; concentration(GDP) 0 to 0.001 M, Km(GDP) 0.00065 M, Vmax 0.00295 katal g^-1, concentration(Pyruvate) 0.0025 M, Vmax/Km(GDP) 4.533 katal M^-1 g^-1, Hill coefficient(GDP) 1